Possible Homo sapiens genes, matched automatically to the figure's text: RASIP1, RABAC1, GNAO1, GNAI1, GNAI2, GNAI3, GNAT1, GNAT2, GNAT3, GNAZ, GNAS, GNAL, GNAQ, GNA11, GNA14, GNA15, GNA12, GNA13, MAP3K1, MAP3K2, MAP3K3, MAP3K4, MAP3K5, MAP3K6, MAP3K7, MAP3K8, MAP3K9, MAP3K10, MAP3K11, MAP3K12, MAP3K13, MAP3K14, MAP3K15, MAP3K19, MAP3K20, MAP3K21, ARAF, BRAF, RAF1, TAOK1, TAOK2, TAOK3, MAP2K3, MAP2K4, MAP2K5, MAP2K6, MAP2K7, MAP2K1, MAP2K2, WDTC1, ATP8A2, MAPK1, MAPK3, MAPK11, MAPK12, MAPK13, MAPK14, MAPK8, MAPK9, MAPK10, PRF1, ZNF395, CAMP

Caption: Life cycle of Sporisorium scitamineum from spore germination to whip formation in sugarcane. (a) The disease cycle and epidemiological drivers of sugarcane smut. The cycle begins with teliospores, the dormant diploid spores, present in soil or on planting material (setts). Under favourable conditions, these spores germinate and undergo meiosis to produce haploid, yeast‐like sporidia of compatible mating types (+ and −). Following mating, the resulting dikaryotic hyphae infect the sugarcane plant, primarily through buds. The fungus grows systemically within the plant, eventually inducing the formation of a characteristic whip‐like sorus, which is full of new teliospores. These spores are disseminated by wind and rain, completing the cycle. The three key epidemiological components, comprising environmental conditions (e.g., temperature, humidity), host management (e.g., variety susceptibility, sett quality) and transmission pathways, govern the severity and spread of the disease. (b) Molecular events during mating and pathogenicity initiation. Diploid teliospores germinate and undergo meiosis to produce haploid basidiospores of two mating types (a1b1 and a2b2), determined by the tightly linked a and b loci. Recognition between adjacent cells of compatible mating types is mediated by pheromone‐receptor pairs (e.g., Mfa1‐Pra2), triggering intracellular G protein and cAMP/MAPK signalling cascades. This leads to phosphorylation and activation of the transcription factor Prf1. Prf1 drives the expression of genes for mating, filamentous growth and pathogenicity. A critical step is the formation of an active heterodimeric complex between the bE and bW homeodomain proteins from different alleles, which serves as the master regulator establishing the stable, infectious dikaryon capable of host invasion
Paper: Pathogenesis, Host Resistance and Integrated Management of Sugarcane Smut Caused by Sporisorium scitamineum: A Comprehensive Review. Zhen Zeng, et al. Mol Plant Pathol. 2025 Dec;26(12). PMC12712235, F1
Pathway figure: Life cycle of Sporisorium scitamineum from spore germination to whip formation in sugarcane
